Relations of Homo sapiens SLPI in Comparative Toxicogenomics Database, through Pathway Commons
Gene-to-gene relations here were derived automatically, often by joining two papers through a shared chemical. They need not mean that one gene acts on the other.

SLPI has its expression controlled by TGFB1 [PMID 30165855].
SLPI is affected by (-)-epigallocatechin 3-gallate [PMID 22496898]; (R,R,R)-alpha-tocopherol [PMID 36372912]; 17beta-estradiol [PMID 17010207, 19619570, 22217510, 23019147, 30165855, 31614463]; 2,3,7,8-tetrachlorodibenzodioxine [PMID 19619570, 21215274]; 3,3',5-triiodo-L-thyronine [PMID 32816093]; 4-aminosalicylic acid [PMID 32816093]; Arsenic [PMID 32525701]; Atropine [PMID 32816093]; Copper [PMID 20971185]; FREE Fe [PMID 20368581]; Iproniazid [PMID 32816093]; Iron [PMID 20368581]; Metaproterenol [PMID 32816093]; Salmeterol xinafoate [PMID 15860753, 15862954]; Trihexyphenidyl [PMID 32816093]; Y-27632 [PMID 35388712]; acetylsalicylic acid [PMID 15928584, 32816093]; acyclovir [PMID 32816093]; alatrofloxacin [PMID 32816093]; albuterol [PMID 32816093]; all-trans-retinoic acid [PMID 33167477]; amikacin [PMID 32816093]; benzatropine [PMID 32816093]; bromfenac [PMID 32816093]; butane-2,3-dione [PMID 31381966].
SLPI is affected by calcitriol [PMID 26485663]; cisplatin [PMID 27392435]; clavulanic acid [PMID 32816093]; cobalt dichloride [PMID 23052192]; crocidolite asbestos [PMID 24160326]; cyclosporin A [PMID 20106945, 27989131]; desferrioxamine B [PMID 32816093]; diclofenac [PMID 32816093]; didanosine [PMID 32816093]; diphenhydramine [PMID 32816093]; doxorubicin [PMID 29803840]; entacapone [PMID 32816093]; esmolol [PMID 32816093]; ethambutol [PMID 32816093]; etodolac [PMID 32816093]; fexofenadine [PMID 32816093]; fludrocortisone [PMID 32816093]; flutamide [PMID 32816093]; fluticasone [PMID 15860753, 15862954]; glycerol [PMID 36372912]; hydrogen peroxide [PMID 20044591]; hydroxyzine [PMID 32816093]; isoniazide [PMID 32816093]; isoprenaline [PMID 32816093]; ketoconazole [PMID 32816093].
SLPI is affected by ketorolac tromethamine [PMID 32816093]; levofloxacin [PMID 32816093]; loratadine [PMID 32816093]; lumiracoxib [PMID 32816093]; mebendazole [PMID 32816093]; minoxidil [PMID 32816093]; nefazodone [PMID 32816093]; nimesulide [PMID 32816093]; nomifensine [PMID 32816093]; norethisterone acetate [PMID 22217510]; oxybutynin [PMID 32816093]; ozone [PMID 22496898]; penbutolol [PMID 32816093]; pirprofen [PMID 32816093]; poly(ethylene glycol) [PMID 24888373]; primaquine [PMID 32816093]; primidone [PMID 32816093]; procyclidine [PMID 32816093]; propanal [PMID 26079696]; propane-1,2-diol [PMID 36372912]; protriptyline [PMID 32816093]; rofecoxib [PMID 32816093]; silicon dioxide [PMID 23806026, 25895662]; tienilic acid [PMID 32816093]; tolcapone [PMID 32816093].
SLPI is affected by tolterodine tartrate [PMID 32816093]; trazodone [PMID 32816093]; triprolidine [PMID 32816093]; troglitazone [PMID 32816093]; valproic acid [PMID 29154799, 32816093]; zafirlukast [PMID 32816093]; zoledronic acid [PMID 24714768, 28871336].